ZNF426
Organism: Homo sapiens
Identifier: Q9BUY5
Protein name: Zinc finger protein 426

Regulation collected from pathway and interaction resources:
Binding partners, no direction known: CALCOCO2 [HPRD, SPIKE; PMID 16189514, 17145710]; CCDC85B [HPRD, SPIKE; PMID 16189514]; CEP70 [HPRD, SPIKE; PMID 16189514, 17145710]; EFEMP2 [HPRD, SPIKE; PMID 16189514, 16713569]; KRTAP4-12 [HPRD, SPIKE; PMID 16189514, 16713569]; LPXN [HPRD, SPIKE; PMID 16189514]; MAGOHB [HuRI, IntAct; PMID 32296183]; MDFI [HPRD, SPIKE; PMID 16189514, 16713569]; NINL [HPRD, SPIKE; PMID 16189514]; OPTN [HuRI, IntAct; PMID 23414517, 32296183]

Intercellular roles and location: intracellular